# hsa-miR-374a-3p

Organism: Homo sapiens
Source: miRTarBase
Content: experimentally tested microRNA to target interactions; genes are those of the organism named

Repressed targets with strong evidence (3):
- AXIN2 (axin 2): Luciferase reporter assay, qRT-PCR, Western blot; PMID 26617789
- KLF14 (KLF transcription factor 14): Luciferase reporter assay, Western blotting, qRT-PCR; PMID 32799891
- TADA2A (transcriptional adaptor 2A): Luciferase reporter assay, Western blotting, qRT-PCR; PMID 32799891

Weak evidence from CLASH, PMID 23622248 (1):
- POLR1D (RNA polymerase I and III subunit D)

Weak evidence from HITS-CLIP, PMID 19536157 (6):
- ANKRD50 (ankyrin repeat domain 50)
- PLCL1 (phospholipase C like 1 (inactive))
- PPIP5K2 (diphosphoinositol pentakisphosphate kinase 2)
- RPL24 (ribosomal protein L24)
- SMAD2 (SMAD family member 2)
- SMC2 (structural maintenance of chromosomes 2)

Weak evidence from HITS-CLIP, PMID 23313552 (2):
MAL2, PPP1R2

Weak evidence from HITS-CLIP, PMID 23824327 (15):
FBH1 GABRB2 MPLKIP CAND1 EPGN TNFRSF9 RAB3GAP2 ZNF106 ZNF616 GPR158 RAB11FIP4 ENO4 VEGFB FOXN3 HNRNPA2B1

Weak evidence from HITS-CLIP, PMID 24906430 (1):
REEP5

Weak evidence from HITS-CLIP, PMID 27418678 (4):
- MTMR9 (myotubularin related protein 9)
- ELAVL3 (ELAV like RNA binding protein 3)
- ABI2 (abl interactor 2)
- SEMA6D (semaphorin 6D)

Weak evidence from PAR-CLIP, HITS-CLIP, PMID 21572407 (1):
KPNA3

Weak evidence from PAR-CLIP, PMID 20371350 (5):
AKT3, ANP32A, TFIP11, ZBTB18, ZBTB7A

Weak evidence from PAR-CLIP, PMID 21572407 (9):
- BLMH (bleomycin hydrolase)
- CSRNP3 (cysteine and serine rich nuclear protein 3)
- DUSP3 (dual specificity phosphatase 3)
- ENTPD1 (ectonucleoside triphosphate diphosphohydrolase 1)
- MIX23 (mitochondrial matrix import factor 23)
- NAPG (NSF attachment protein gamma)
- PIP4K2C (phosphatidylinositol-5-phosphate 4-kinase type 2 gamma)
- RAC1 (Rac family small GTPase 1)
- ZBTB10 (zinc finger and BTB domain containing 10)

Weak evidence from PAR-CLIP, PMID 22012620 (8):
- RPL28 (ribosomal protein L28)
- EIF4H (eukaryotic translation initiation factor 4H)
- SMTN (smoothelin)
- SOX5 (SRY-box transcription factor 5)
- TMEM18 (transmembrane protein 18)
- PARP11 (poly(ADP-ribose) polymerase family member 11)
- MGARP (mitochondria localized glutamic acid rich protein)
- KRABD4 (KRAB domain containing 4)

Weak evidence from PAR-CLIP, PMID 22100165 (3):
ZNF257, ERP44, WWTR1

Weak evidence from PAR-CLIP, PMID 23446348 (5):
- H3-3B (H3.3 histone B)
- UBE2K (ubiquitin conjugating enzyme E2 K)
- KCNJ3 (potassium inwardly rectifying channel subfamily J member 3)
- ZNF154 (zinc finger protein 154)
- CFAP418 (cilia and flagella associated protein 418)

Weak evidence from PAR-CLIP, PMID 23592263 (7):
- AAR2 (AAR2 splicing factor)
- HSP90AA1 (heat shock protein 90 alpha family class A member 1)
- LYSMD3 (LysM domain containing 3)
- MAP3K9 (mitogen-activated protein kinase kinase kinase 9)
- SET (SET nuclear proto-oncogene)
- SGK1 (serum/glucocorticoid regulated kinase 1)
- SRSF3 (serine and arginine rich splicing factor 3)

Weak evidence from PAR-CLIP, PMID 24398324 (2):
ZMAT3, MTRNR2L3

Weak evidence from PAR-CLIP, PMID 26701625 (1):
CEBPB

Weak evidence from PAR-CLIP, PMID 27292025 (4):
- PGAP4 (post-GPI attachment to proteins GalNAc transferase 4)
- DTL (denticleless E3 ubiquitin protein ligase adapter)
- SCARF1 (scavenger receptor class F member 1)
- DTWD1 (DTW motif tRNA-uridine aminocarboxypropyltransferase 1)
